Curated chemical-gene interactions, Comparative Toxicogenomics Database
Organism: Mus musculus

Effects on cell and tissue processes:
- [triptolide affects regulation of metabolic process] which results in increased abundance of the compound, in Liver (PMID 32835833)
- [furan affects xenobiotic metabolic process] which results in decreased abundance of the compound, in Liver (PMID 32251705)
- rhodioloside inhibits the reaction [[furan affects xenobiotic metabolic process] which results in decreased abundance of the compound], in Liver (PMID 32251705)

Compound: saccharopine (MeSH C100169)
